Reactions of EC class 1.9.6 outside named pathways (BKMS-react)

- nitrate reductase (cytochrome) (EC 1.9.6.1): Nitrate + 2 Ferrocytochrome b <=> Nitrite + H2O + 2 Ferricytochrome b
   note: nitrate reductase (cytochrome); natural substrates, protein
   ids: KEGG R00792